Curated chemical-gene interactions, Comparative Toxicogenomics Database
Organism: Sus scrofa

Effects on cell and tissue processes:
- [Bungarotoxins affects metabolic process] which results in increased abundance of the compound, in Serum (PMID 34343594)

Compound: Ribose (MeSH D012266)
